Curated chemical-gene interactions, Comparative Toxicogenomics Database
Organism: Rattus norvegicus

Effects on cell and tissue processes:
- [methylmercuric chloride affects lipid metabolic process] which results in decreased abundance of the compound, in Feces (PMID 31918252)

Compound: 8-hydroperoxylinoleic acid (MeSH C075807)
